N-terminal L-(Asp/Glu)3-[protein] + acetyl-CoA = N-terminal N-acetyl-L-(Asp/Glu)3-[protein] + CoA + H(+)
Rhea reaction RHEA:57320

Left side:
- N-terminal L-(Asp/Glu)3-[protein]: GENERIC:14867; reactive part N-terminal L-(Asp/Glu)3 residue (CHEBI:141607)
- acetyl-CoA [acetyl-CoA(4−)]: CHEBI:57288; formula C23H34N7O17P3S, charge -4; SMILES CC(=O)SCCNC(=O)CCNC(=O)[C@H](O)C(C)(C)COP(=O)([O-])OP(=O)([O-])OC[C@H]1O[C@@H](n2cnc3c(N)ncnc32)[C@H](O)[C@@H]1OP(=O)([O-])[O-]
Right side:
- N-terminal N-acetyl-L-(Asp/Glu)3-[protein]: GENERIC:14868; reactive part N-terminal N-acetyl-L-(Asp/Glu)3 residue (CHEBI:141608)
- CoA [coenzyme A(4−)]: CHEBI:57287; formula C21H32N7O16P3S, charge -4; SMILES CC(C)(COP(=O)([O-])OP(=O)([O-])OC[C@H]1O[C@@H](n2cnc3c(N)ncnc32)[C@H](O)[C@@H]1OP(=O)([O-])[O-])[C@@H](O)C(=O)NCCC(=O)NCCS
- H(+) [hydron]: CHEBI:15378; formula H, charge 1; SMILES [H+]
Reaction SMILES (left to right): *C(=O)[C@H](*)NC(=O)[C@H](*)NC(=O)[C@H](*)[NH3+].CC(=O)SCCNC(=O)CCNC(=O)[C@H](O)C(C)(C)COP(=O)([O-])OP(=O)([O-])OC[C@H]1O[C@@H](N2C=NC3=C2N=CN=C3N)[C@H](O)[C@@H]1OP(=O)([O-])[O-]>>*C(=O)[C@H](*)NC(=O)[C@H](*)NC(=O)[C@H](*)NC(C)=O.CC(C)(COP(=O)([O-])OP(=O)([O-])OC[C@H]1O[C@@H](N2C=NC3=C2N=CN=C3N)[C@H](O)[C@@H]1OP(=O)([O-])[O-])[C@@H](O)C(=O)NCCC(=O)NCCS.[H+]
Status: approved, chemically balanced.
Gene Ontology function: GO:0004596 protein-N-terminal amino-acid acetyltransferase activity
Specific form of: an N-terminal L-alpha-aminoacyl-[protein] + acetyl-CoA = N-terminal N(alpha)-acetyl-L-alpha-aminoacyl-[protein] + CoA + H(+) (RHEA:21028)
General form of 2 reaction(s):
- N-terminal L-glutamyl-L-glutamyl-L-glutamyl-[protein] + acetyl-CoA = N-terminal N-acetyl-L-glutamyl-L-glutamyl-L-glutamyl-[protein] + CoA + H(+) (RHEA:57324)
- N-terminal L-aspartyl-L-aspartyl-L-aspartyl-[protein] + acetyl-CoA = N-terminal N-acetyl-L-aspartyl-L-aspartyl-L-aspartyl-[protein] + CoA + H(+) (RHEA:57328)

Literature: PMID:29581253, PMID:29581307
